Glycan: (Glc)7
KEGG glycan G06623

## Properties
* Mass: 1153
* Composition: (Glc)7

## Cross-references
* CCSD
* GlyTouCan: G43300WR
* JCGGDB: JCGG-STR012597
